MNXR193391: enoyl-CoA hydratase

Reaction: homoplatensic-4-enyl-CoA (MNXM1132453) + H2O (WATER) = (3S)-3-hydroxy-homoplatensic-CoA (MNXM1132461)
Mass and charge balanced.
Compounds:
- homoplatensic-4-enyl-CoA (MNXM1132453; metacycM:CPD-23602), C41H56N7O19P3S, charge -4, SMILES C/C(=C\CC[C@]1(C)C(=O)C=C[C@]23C[C@H]4C[C@H](O[C@@]4(C)C2)[C@H]31)C(=O)SCCNC(=O)CCNC(=O)[C@H](O)C(C)(C)COP(=O)([O-])OP(=O)([O-])OC[C@H]1O[C@@H](N2C=NC3=C2N=CN=C3N)[C@H](O)[C@@H]1OP(=O)([O-])[O-]
- H2O (WATER; mnx:WATER), H2O, charge 0, SMILES [H]O[H]
- (3S)-3-hydroxy-homoplatensic-CoA (MNXM1132461; metacycM:CPD-23612), C41H58N7O20P3S, charge -4, SMILES CC(C(=O)SCCNC(=O)CCNC(=O)[C@H](O)C(C)(C)COP(=O)([O-])OP(=O)([O-])OC[C@H]1O[C@@H](N2C=NC3=C2N=CN=C3N)[C@H](O)[C@@H]1OP(=O)([O-])[O-])[C@@H](O)CC[C@]1(C)C(=O)C=C[C@]23C[C@H]4C[C@H](O[C@@]4(C)C2)[C@H]31
EC numbers: 4.2.1.17 (enoyl-CoA hydratase)

The same reaction in each source database:
- MetaCyc RXN-21759: (3S)-3-hydroxy-homoplatensic-CoA <=> homoplatensic-4-enyl-CoA + H2O
